ZNF197 (Homo sapiens): relations recorded in Comparative Toxicogenomics Database
Pathway Commons computed the links between genes from records about chemicals. Many just mean that two genes share a chemical or a treatment in the cited papers.

ZNF197 has its expression controlled by NOG [PMID 27188386].
ZNF197 is affected by 2,3,7,8-tetrachlorodibenzodioxine [PMID 22574217]; 2-palmitoylglycerol [PMID 37199045]; 5-aza-2'-deoxycytidine [PMID 23300844]; Arsenic [PMID 25304211]; CGP 52608 [PMID 28238834]; amiodarone [PMID 19774075]; benzo[a]pyrene [PMID 27901495]; bisphenol A [PMID 22576693]; cisplatin [PMID 23300844]; copper(II) chloride [PMID 17211630]; cyclosporin A [PMID 20106945]; dorsomorphin [PMID 27188386]; entinostat [PMID 26272509, 27188386]; ethyl methanesulfonate [PMID 23649840]; methyl methanesulfonate [PMID 23649840]; pentanal [PMID 26079696]; propanal [PMID 26079696]; sodium arsenite [PMID 34032870]; valproic acid [PMID 29154799].
ZNF197 is in a complex with RORA.